Ceramide inositol phosphomannosylinositol (d18:0)

SwissLipids class SLM:000509172.
Synonyms: an inositol phosphomannosylinositol-1-phospho-N-acylsphinganine | inositol phosphomannosylinositol-1-phospho-N-acylsphinganine(2-) | Ins-1-6-Man-1-2-Ins-1-P-Cer(d18:0)(2-)
Parent class: Ins-1-P-6-Man-1-2-Ins-1-P-Cer
Formula: C37H68NO24P2R
SMILES: N([C@H]([C@@H](CCCCCCCCCCCCCCC)O)COP([O-])(=O)O[C@H]1[C@@H]([C@H]([C@@H]([C@H]([C@H]1O)O)O)O)OC2[C@H]([C@H]([C@@H]([C@H](O2)COP([O-])(=O)O[C@H]3[C@@H]([C@H]([C@@H]([C@H]([C@H]3O)O)O)O)O)O)O)O)C(=O)*
ChEBI: CHEBI:139092
Lipid structures in the class: 21